Pathway figure: Role of p53 in regulating tissue response to radiation by mechanisms independent of apoptosis
Paper: Role of p53 in regulating tissue response to radiation by mechanisms independent of apoptosis. Chang-Lung Lee, et al. Transl Cancer Res. ;2(5):412-421. PMC3898670, F1
Candidate Homo sapiens genes, from OCR of the figure and alias matching: TP53, BBC3, BAK1

Caption: Schematic diagram summarizing the results of studies investigating the role of genes in the p53 pathway in the cellular response to radiation. (A) Mice that lack p53 () or PUMA (, ) are resistant to hematopoietic radiation toxicity because of decreased radiation-induced apoptosis in hematopoietic progenitor cells. In addition, mice with hematopoietic cell-specific deletion of Bax and Bak are also resistant to radiation-induced acute hematopoietic toxicity (), which recapitulates the phenotype observed in p53−/− and PUMA−/− mice. In addition to suppressing apoptosis, deletion of p53 increases the fitness of hematopoietic stem/progenitor cells after irradiation (, ) through mechanisms that are partially dependent on blocking radiation-induced senescence. Conversely, deletion of the cyclin-dependent kinase inhibitor p21 decreases the fitness of hematopoietic stem/progenitor cells after irradiation (, ), which is likely due to defects in cell cycle arrest. In long-term hematopoietic stem cells (LT-HSCs), radiation induces p21 in a p53-independent manner, which improves self-renewal of stem cells. Moreover, deletion of p21 increases p53 levels in LT-HSCs after irradiation, suggesting that p21 negatively regulates p53 in LT-HSCs (). (B) Deletion of p53 in the whole animal (, ) or in the gastrointestinal (GI) epithelium () suppresses radiation-induced apoptosis, which is mediated by PUMA () and Bax/Bak (), in transit amplifying cells in the GI epithelium. However, loss of p53 in the GI epithelium exacerbates the radiation-induced GI syndrome (, ) because of defects in p21-mediated cell cycle arrest, which leads to mitotic catastrophe in putative intestinal stem cells that are responsible for tissue regeneration after radiation. (C) Deletion of p53 sensitizes endothelial cells to radiation (, ) due to defects in p21-mediated cell cycle arrest. Damage of cardiac endothelial cells by radiation leads to myocardial hypoxia and cardiac ischemia, which cause radiation-induced cardiac injury ().
